MNXR180092: TR_met623_c_m

Reaction: 3-dehydroteasterone [side 1] = 3-dehydroteasterone [side 2]
Mass and charge balanced. Transport between compartments.
Compounds:
- 3-dehydroteasterone (MNXM734861; chebi:20000), C28H46O4, charge 0, SMILES CC(C)[C@H](C)[C@@H](O)[C@H](O)[C@@H](C)[C@H]1CC[C@H]2[C@@H]3CC(=O)[C@H]4CC(=O)CC[C@]4(C)[C@H]3CC[C@]12C

The same reaction in each source database:
- ModelSEED rxn32059 (TR_met623_c_m): 3-Dehydroteasterone [inside] = 3-Dehydroteasterone [outside]
